Data on one enzyme class from the literature (BRENDA) (part 1 of 2)
Reaction: ATP + [protein]-N6-D-fructosyl-L-lysine = ADP + [protein]-N6-(3-O-phospho-D-fructosyl)-L-lysine

Pascal, S.M.; Veiga-da-Cunha, M.; Gilon, P.; van Schaftingen, E.; Jonas, J.C. Effects of fructosamine-3-kinase deficiency on function and survival of mouse pancreatic islets after prolonged culture in high glucose or ribose concentrations (2009), Am. J. Physiol. Endocrinol. Metab., 298, E586-596.
Organisms: Mus musculus
Function: metabolism (despite its ability to reduce the glycation of intracellular islet proteins, fructosamine-3-kinase is neither required for the maintenance of beta-cell survival and function under control conditions nor involved in protection against beta-cell glucotoxicity)
Subunits: x * 35032, calculated from sequence
Molecular weight: 35032 Da (x * 35032, calculated from sequence)

van Schaftingen, E.; Collard, F.; Wiame, E.; Veiga-da-Cunha, M. Enzymatic repair of Amadori products (2012), Amino Acids, 42, 1143-1150.
Organisms: Homo sapiens, Mus musculus
Natural substrates and products: ATP + [protein]-N6-D-fructosyl-L-lysine -> ADP + [protein]-N6-(O3-phosphono-D-fructosyl)-L-lysine [Homo sapiens]; ATP + [protein]-N6-D-fructosyl-L-lysine -> ADP + [protein]-N6-(O3-phosphono-D-fructosyl)-L-lysine (mice deficient in FN3K accumulate protein-bound fructosamines and free fructoselysine, indicating that the deglycation mechanism initiated by FN3K is operative in vivo) [Mus musculus]
Function: malfunction (mice deficient in FN3K accumulate protein-bound fructosamines and free fructoselysine, indicating that the deglycation mechanism initiated by FN3K is operative in vivo) [Mus musculus]
Expression: no regulation of the expression of fructose-3-kinase is observed in human fibroblasts treated with conditions mimicking the hormonal and biochemical profile of the diabetic state [Homo sapiens]
Source tissue: erythrocyte (the human erythrocyte FN3K activity, which is stable with time in a single individual, is highly variable from person to person. This variability, which is linked to single nucleotide polymorphisms that are present in the FN3K gene, affects the glycation level of at least one specific site in haemoglobin) [Homo sapiens]
Variants: diabetic subjects with the CC variant of SNP rs1056534 (G900C), which is associated with a higher FN3K activity, have lower HbA1c levels compared with other genotypes [Homo sapiens]

Krause, R.; Oehme, A.; Wolf, K.; Henle, T. A convenient HPLC assay for the determination of fructosamine-3-kinase activity in erythrocytes (2006), Anal. Bioanal. Chem., 386, 2019-2025.
Organisms: Homo sapiens
Natural substrates and products: ATP + [protein]-N6-D-fructosyl-L-lysine -> ADP + [protein]-N6-(O3-phosphono-D-fructosyl)-L-lysine (repairing glucose-mediated non-enzymatic modification of proteins. The function of fructosamine-3-kinase is seen in catalysing the ATP-dependent phosphorylation of the protein-bound fructosamine (Amadori compound) fructoselysine, which is the first stable intermediate resulting from the Maillard reaction between glucose and lysine, on its 3-hydroxy group to 3-phosphofructosyllysine. The phosphorylation destabilises the fructose-amine linkage leading to a spontaneous decomposition of 3-phosphofructosyllysine to the unmodified lysine residue as well as to 3-deoxyglucosulose and inorganic phosphate)
Substrates and products: ATP + Nalpha-hippuryl-Nepsilon-(1-deoxy-D-fructosyl)lysine -> ADP + Nalpha-hippuryl-Nepsilon-(1-deoxy-3-phospho-D-fructosyl)lysine (product: Nalpha-hippuryl-Nepsilon-(3-phosphofructosyl)lysine like other 3-phosphofructosylamines, is not stable. Terminating the enzyme reaction with trichloracetic acid stabilises the analyte)
Source tissue: erythrocyte
pH optimum: 7.5 (assay at)
Temperature optimum: 37 °C (assay at)
Application: analysis (convenient assay for the determination of FN3K activity in erythrocytes, which can be performed in routine laboratories)

Conner, J.R.; Beisswenger, P.J.; Szwergold, B.S. The expression of the genes for fructosamine-3-kinase and fructosamine-3-kinase-related protein appears to be constitutive and unaffected by environmental signals (2004), Biochem. Biophys. Res. Commun., 323, 932-936.
Organisms: Homo sapiens
Expression: highest levels of FN3K expression are found in tissues known to be susceptible to glycation and diabetic complications such as kidney and neurons. Cultured fibroblasts treated with conditions mimicking the hormonal and biochemical profile of the diabetic state show no changes in fructosamine-3-kinase expression relative to untreated cells. FN3K acts as protein repair enzyme and is expressed constitutively in human cells independently of some of the variables altered in the diabetic state
Source tissue: fibroblast (cultured fibroblasts treated with conditions mimicking the hormonal and biochemical profile of the diabetic state show no changes in fructosamine-3-kinase expression relative to untreated cells. FN3K acts as protein repair enzyme and is expressed constitutively in human cells independently of some of the variables altered in the diabetic state); kidney (highest levels of FN3K expression are found in tissues known to be susceptible to glycation and diabetic complications such as kidney and neurons); neuron (highest levels of FN3K expression are found in tissues known to be susceptible to glycation and diabetic complications such as kidney and neurons)

Delpierre, G.; Collard, F.; Fortpied, J.; van Schaftingen, E. Fructosamine 3-kinase is involved in an intracellular deglycation pathway in human erythrocytes (2002), Biochem. J., 365, 801-808.
Organisms: Homo sapiens
Natural substrates and products: ATP + [protein]-N6-D-fructosyl-L-lysine -> ADP + [protein]-N6-(O3-phosphono-D-fructosyl)-L-lysine (fructosamine 3-kinase is involved in an intracellular deglycation pathway in human erythrocytes. Spontaneous conversion of fructosamine 3-phosphates into 3-deoxyglucosone); ATP + [protein]-N6-D-fructosyl-L-lysine -> ADP + [protein]-N6-(O3-phosphono-D-fructosyl)-L-lysine (protein repair mechanism. Fructosamine 3-kinase phosphorylates with high affinity both low-molecular-mass and protein-bound fructosamines on the third carbon of their deoxyfructose moiety, leading to the formation of fructosamine 3-phosphates. The latter are unstable and spontaneously decompose into inorganic phosphate and 3-deoxyglucosone, with concomitant regeneration of the unglycated amine)
Substrates and products: ATP + 1-deoxy-1-morpholin-4-yl-D-fructose -> ADP + 1-deoxy-1-morpholin-4-yl-3-O-phosphono-D-fructose
Inhibitors (-): 1-deoxy-1-morpholinofructose (substrate and competitive inhibitor of fructosamine 3-kinase, doubles the rate of accumulation of glycated haemoglobin, but markedly decreases the amount of haemoglobin containing alkali-labile phosphate)
KM: 0.1 mM for 1-deoxy-1-morpholin-4-yl-D-fructose (37°C, pH not specified in the publication)
Source tissue: erythrocyte
Subunits: x * 35000, SDS-PAGE
Molecular weight: 35000 Da (x * 35000, SDS-PAGE)
Cloning: expression in Escherichia coli

Veiga da-Cunha, M.; Jacquemin, P.; Delpierre, G.; Godfraind, C.; Theate, I.; Vertommen, D.; Clotman, F.; Lemaigre, F.; Devuyst, O.; van Schaftingen, E. Increased protein glycation in fructosamine 3-kinase-deficient mice (2006), Biochem. J., 399, 257-264.
Organisms: Mus musculus
Natural substrates and products: ATP + [protein]-N6-D-fructosyl-L-lysine -> ADP + [protein]-N6-(O3-phosphono-D-fructosyl)-L-lysine (FN3K serves as a protein repair enzyme and also in the metabolism of endogenously produced free fructose-epsilon-lysine)
Function: malfunction (Fn3k-/- mice look healthy and have normal blood glucose and serum fructosamine levels. Their level of haemoglobin-bound fructosamines is approx. 2.5-fold higher than that of control (Fn3k+/+) or Fn3k+/- mice. Other intracellular proteins are also significantly more glycated in Fn3k-/- mice in erythrocytes and in brain, kidney, liver and skeletal muscle, indicating that FN3K removes fructosamines from intracellular proteins in vivo); physiological function (FN3K serves as a protein repair enzyme and also in the metabolism of endogenously produced free fructose-epsilon-lysine. Repairing lysine residues may be important to restore enzymatic activity, proteinprotein interaction or recognition sites for phosphorylation (which often comprise basic residues) or ubiquitinylation)

Brown, T.R.; Su, B.; Brown, K.A.; Schwartz, M.A.; Tobia, A.M.; Kappler, F. Modulation of in vivo 3-deoxyglucosone levels (2003), Biochem. Soc. Trans., 31, 1433-1437.
Organisms: Rattus norvegicus
Natural substrates and products: ATP + [protein]-N6-D-fructosyl-L-lysine -> ADP + [protein]-N6-(O3-phosphono-D-fructosyl)-L-lysine (fructoselysine 3-phosphate spontaneously decomposes to lysine, phosphate and 3-deoxyglucosone. This pathway appears to dominate 3-deoxyglucosone production in vivo, making it possible to modulate 3-deoxyglucosone levels by stimulating or inhibiting the reaction)
Substrates and products: ATP + [protein]-N6-D-fructosyl-L-lysine -> ADP + [protein]-N6-(O3-phosphono-D-fructosyl)-L-lysine (product: fructoselysine 3-phosphate spontaneously decomposes to lysine, phosphate and 3-deoxyglucosone)
Inhibitors (-): 3-O-methylsorbitol-lysine (inhibitors based on sorbitol show competitive inhibition of the fructoseamine-3-kinase reaction but also prevent the formation of 3-deoxyglucosone, because there is no spontaneous decomposition of the product to 3-deoxyglucosone. For compounds blocked at C3, also there is no product formed. The Ki values of these compounds are approx. 0.5 mM. Although high for an in vivo drug, their apparent low toxicity make it possible to use them, at least in animals, to lower 3-deoxyglucosone levels)
Ki: for 3-O-methylsorbitol-lysine (inhibitors based on sorbitol show competitive inhibition of the fructoseamine-3-kinase reaction but also prevent the formation of 3-deoxyglucosone, because there is no spontaneous decomposition of the product to 3-deoxyglucosone. For compounds blocked at C3, also there is no product formed. The Ki values of these compounds are approx. 0.5 mM. Although high for an in vivo drug, their apparent low toxicity make it possible to use them, at least in animals, to lower 3-deoxyglucosone levels)
Expression: mildly glycated casein in a standard diet stimulates 3-deoxyglucosone levels 1020fold in the plasma and approximately 3fold in the kidney compared with a control diet containing identical constituents
Source tissue: blood plasma
Application: medicine (inhibition of fructoseamine-3-kinase is a promising new therapeutic target for diabetic complications, as well as other 3-deoxyglucosone-dependent pathologies)

Delpierre, G.; Veiga-da-Cunha, M.; Vertommen, D.; Buysschaert, M.;, Van Schaftingen E. Variability in erythrocyte fructosamine 3-kinase activity in humans correlates with polymorphisms in the FN3K gene and impacts on haemoglobin glycation at specific sites (2005), Diabetes Metab., 32, 31-39.
Organisms: Homo sapiens
Source tissue: erythrocyte (the mean erythrocyte FN3K activity does not differ between normoglycaemic subjects and type 1 diabetic patients, but there is a wide interindividual variability in both groups (from about 1 to 4 mU/g haemoglobin). This variability is stable with time and associated with two single nucleotide polymorphisms in the promoter region and exon 6 of the FN3K gene. There is no significant correlation between FN3K activity and the levels of HbA1c, total glycated haemoglobin and haemoglobin fructoselysine residues, either in the normoglycaemic or diabetic group. The glycation level of Lys144 (in beta-chain of hemoglobin) is about twice as high in normoglycaemic subjects with the lowest FN3K activities as compared to those with the highest FN3K activities)

Delpierre, G.; Rider, M.H.; Collard, F.; Stroobant, V.; Vanstapel, F.; Santos, H.; van Schaftingen, E. Identification, cloning, and heterologous expression of a mammalian fructosamine-3-kinase (2000), Diabetes, 49, 1627-1634.
Organisms: Homo sapiens, Mus musculus
Natural substrates and products: ATP + [protein]-N6-D-fructosyl-L-lysine -> ADP + [protein]-N6-(O3-phosphono-D-fructosyl)-L-lysine (the physiological function of fructosamine-3-kinase may be to initiate a process leading to the deglycation of fructoselysine and of glycated proteins) [Mus musculus, Homo sapiens]
Substrates and products: ATP + 1-deoxy-1-morpholin-4-yl-D-fructose -> ADP + 1-deoxy-1-morpholin-4-yl-3-O-phosphono-D-fructose [Mus musculus, Homo sapiens]; ATP + D-fructose -> ADP + O3-phosphono-D-fructose [Mus musculus, Homo sapiens]; ATP + N2-(1-deoxy-D-fructosyl)-glycine -> ADP + N2-(1-deoxy-O3-phosphono-D-fructosyl)-glycine [Mus musculus, Homo sapiens]; ATP + N2-(1-deoxy-D-fructosyl)-glycylglycine -> ADP + N2-(1-deoxy-O3-phosphono-D-fructosyl)-glycylglycine [Homo sapiens]; ATP + N2-(1-deoxy-D-fructosyl)-L-valine -> ADP + N2-(1-deoxy-O3-phosphono-D-fructosyl)-L-valine [Homo sapiens]; ATP + N2-(1-deoxy-D-fructosyl)-valine -> ADP + N2-(1-deoxy-O3-phosphono-D-fructosyl)-valine [Mus musculus, Homo sapiens]; ATP + N6-(1-deoxy-D-fructosyl)-L-lysine -> ADP + N6-(1-deoxy-O3-phosphono-D-fructosyl)-L-lysine [Homo sapiens]; ATP + N6-(1-deoxy-D-fructosyl)-lysine -> ADP + N6-(1-deoxy-O3-phosphono-D-fructosyl)-lysine (displays about 10times less affinity than for 1-deoxy-1-morpholin-4-yl-D-fructose) [Mus musculus, Homo sapiens]
KM: 0.001 mM for 1-deoxy-1-morpholin-4-yl-D-fructose (pH 7.8, 30°C) [Mus musculus]; 0.001 mM for N2-(1-deoxy-D-fructosyl)-glycine (pH 7.8, 30°C) [Mus musculus]; 0.001 mM for 1-deoxy-1-morpholin-4-yl-D-fructose (pH 7.8, 30°C, erythrocyte enzyme) [Homo sapiens]; 0.001 mM for N2-(1-deoxy-D-fructosyl)-glycine (pH 7.8, 30°C, erythrocyte enzyme) [Homo sapiens]; 0.001 mM for 1-deoxy-1-morpholin-4-yl-D-fructose (pH 7.8, 30°C, recombinant enzyme) [Homo sapiens]; 0.0022 mM for N2-(1-deoxy-D-fructosyl)-glycine (pH 7.8, 30°C, recombinant enzyme) [Homo sapiens]; 0.0072 mM for N6-(1-deoxy-D-fructosyl)-L-lysine [Homo sapiens]; 0.0072 mM for N6-(1-deoxy-D-fructosyl)-lysine (pH 7.8, 30°C, recombinant enzyme) [Homo sapiens]; 0.0074 mM for N6-(1-deoxy-D-fructosyl)-lysine (pH 7.8, 30°C) [Mus musculus]; 0.0132 mM for N6-(1-deoxy-D-fructosyl)-lysine (pH 7.8, 30°C, erythrocyte enzyme) [Homo sapiens]; 0.8 mM for N2-(1-deoxy-D-fructosyl)-L-valine [Homo sapiens]; 1.5 mM for N2-(1-deoxy-D-fructosyl)-glycylglycine [Homo sapiens]
Function: physiological function (the physiological function of fructosamine-3-kinase may be to initiate a process leading to the deglycation of fructoselysine and of glycated proteins) [Mus musculus, Homo sapiens]
Source tissue: erythrocyte [Mus musculus, Homo sapiens]
Subunits: x * 35000, SDS-PAGE [Mus musculus, Homo sapiens]; x * 35032, calculated from sequence [Mus musculus, Homo sapiens]; x * 35171, calculated from sequence [Homo sapiens]
Molecular weight: 35000 Da (x * 35000, SDS-PAGE) [Mus musculus, Homo sapiens]; 35032 Da (x * 35032, calculated from sequence) [Mus musculus, Homo sapiens]; 35171 Da (x * 35171, calculated from sequence) [Homo sapiens]
pH optimum: 7.8 (assay at) [Mus musculus, Homo sapiens]
Temperature optimum: 30 °C (assay at) [Mus musculus, Homo sapiens]
Cloning: expression in Escherichia coli [Mus musculus, Homo sapiens]

Szwergold, B.S.; Howell, S.; Beisswenger, P.J. Human fructosamine-3-kinase: purification, sequencing, substrate specificity, and evidence of activity in vivo (2001), Diabetes, 50, 2139-2147.
Organisms: Homo sapiens
Reaction and mechanism: ATP + [protein]-N6-D-fructosyl-L-lysine = ADP + [protein]-N6-(3-O-phospho-D-fructosyl)-L-lysine (phosphorylation destablilizes the fructoselysine adduct and leads to its spontaneous decomposition)
Natural substrates and products: ATP + [protein]-N6-D-fructosyl-L-lysine -> ADP + [protein]-N6-(O3-phosphono-D-fructosyl)-L-lysine (nonenzymatic glycation is an important factor in the pathogenesis of diabetic complications. Key early intermediates in this process are fructosamines, such as protein-bound fructoselysines. The fructosamine most frequently encountered in nature is fructoselysine. Fructosamine-3-kinase is part of an ATP-dependent system for removing carbohydrates from nonenzymatically glycated proteins and protecting cells from the deleterious effects of nonenzymatic glycation)
Substrates and products: ATP + D-fructose -> ADP + O3-phosphono-D-fructose (Vmax is 35% of the value for N6-D-fructosyl-L-lysine); ATP + N5-D-fructosyl-L-ornithine -> ADP + N5-(O3-phosphono-D-fructosyl)-L-ornithine; ATP + N6-D-fructosyl-L-lysine -> ADP + N6-(O3-phosphono-D-fructosyl)-L-lysine; ATP + [protein]-N6-D-fructosyl-L-lysine -> ADP + [protein]-N6-(O3-phosphono-D-fructosyl)-L-lysine ([histone]-N6-D-fructosyl-L-lysine, [hemoglobin]-N6-D-fructosyl-L-lysine. Similar experiments with other glycated proteins, including bovine serum albumin, and lysozyme indicate that fructoselysine residues on glycated proteins are readily phosphorylated by fructosamine 3-kinase, apparently irrespective of the protein. Phosphorylation destablilizes the fructoselysine adduct and leads to its spontaneous decomposition); the kinase is specific for 1-deoxy-1-amino fructose adducts and does not catalyze phosphorylation of other monosaccharides and polyols, such as glucose, galactose, mannose, glucosamine, galactosamine, or myo-inositol
KM: 0.01 mM for [protein]-N6-D-fructosyl-L-lysine (pH 8.0, 37°C); 0.5 mM for N5-D-fructosyl-L-ornithine (pH 8.0, 37°C); 0.75 mM for N6-D-fructosyl-L-lysine (pH 8.0, 37°C); 50 mM for D-fructose (pH 8.0, 37°C)
Specific activity: 2.08 µmol/min/mg (pH 8.0, 37°C)
Source tissue: erythrocyte; kidney (the enzyme is present in all tissues, with the highest level of expression in the kidney)
Subunits: x * 35000, calculated from sequence
Molecular weight: 35000 Da (x * 35000, calculated from sequence)
pH optimum: 8 (assay at)
Temperature optimum: 37 °C (assay at)

Collard, F.; Delpierre, G.; Stroobant, V.; Matthijs, G.; van Schaftingen, E. A mammalian protein homologous to fructosamine-3-kinase is a ketosamine-3-kinase acting on psicosamines and ribulosamines but not on fructosamines (2004), Diabetes, 52, 2888-2895.
Organisms: Homo sapiens, Mus musculus
Natural substrates and products: ATP + [protein]-N5-D-ribulosyl-L-lysine -> ADP + [protein]-N5-(O3-phosphono-D-fructosyl)-L-lysine (proteins glycated with allose, ketosamine-3-kinase 2 plays a role in freeing proteins from ribulosamines or psicosamines, which might arise in a several step process, from the reaction of amines with glucose and/or glycolytic intermediates. This role is shared by fructosamine-3-kinase (ketosamine-3-kinase 1), which has, in addition, the unique capacity to phosphorylate fructosamines) [Homo sapiens]; ATP + [protein]-N6-D-psicosyl-L-lysine -> ADP + [protein]-N6-(O3-phosphono-D-psicosyl)-L-lysine (ketosamine-3-kinase 2 plays a role in freeing proteins from ribulosamines or psicosamines, which might arise in a several step process, from the reaction of amines with glucose and/or glycolytic intermediates. This role is shared by fructosamine-3-kinase (ketosamine-3-kinase 1), which has, in addition, the unique capacity to phosphorylate fructosamines) [Homo sapiens]
Substrates and products: ATP + 1-deoxy-1-morpholin-4-yl-D-fructose -> ADP + 1-deoxy-1-morpholin-4-yl-3-O-phosphono-D-fructose [Homo sapiens]; ATP + 1-deoxy-1-morpholin-4-yl-D-psicose -> ADP + 1-deoxy-1-morpholin-4-yl-3-O-phosphono-D-psicose [Homo sapiens]; ATP + 1-deoxy-1-morpholin-4-yl-D-ribulose -> ADP + 1-deoxy-1-morpholin-4-yl-3-O-phosphono-D-ribulose [Homo sapiens]; ATP + N6-D-psicosyl-L-lysine -> ADP + N6-(O3-phosphono-D-psicosyl)-L-lysine [Homo sapiens]; FN3K-RP does not phosphorylate fructoselysine, 1-deoxy-1-morpholin-4-yl-D-fructose, or lysozyme glycated with glucose [Homo sapiens]
Inhibitors (-): 1-deoxy-1-morpholin-4-yl-D-fructose [Homo sapiens]; 1-deoxy-1-morpholin-4-yl-D-psicose [Homo sapiens]; 1-deoxy-1-morpholin-4-yl-D-ribulose [Homo sapiens]; N6-D-psicosyl-L-lysine [Homo sapiens]
IC50: 0.0036 mM for 1-deoxy-1-morpholin-4-yl-D-ribulose (pH 7.8, 30°C, phosphorylation of lysozyme glycated with allose) [Homo sapiens]; 0.067 mM for 1-deoxy-1-morpholin-4-yl-D-fructose (pH 7.8, 30°C) [Homo sapiens]; 0.69 mM for 1-deoxy-1-morpholin-4-yl-D-psicose (pH 7.8, 30°C, phosphorylation of lysozyme glycated with allose) [Homo sapiens]; 0.72 mM for N6-D-psicosyl-L-lysine (pH 7.8, 30°C, phosphorylation of lysozyme glycated with allose) [Homo sapiens]
KM: 0.0026 mM for 1-deoxy-1-morpholin-4-yl-D-ribulose (pH 7.8, 30°C) [Homo sapiens]; 0.01 mM for 1-deoxy-1-morpholin-4-yl-D-fructose (pH 7.8, 30°C) [Homo sapiens]; 0.14 mM for N6-D-psicosyl-L-lysine (pH 7.8, 30°C) [Homo sapiens]; 0.16 mM for 1-deoxy-1-morpholin-4-yl-D-psicose (pH 7.8, 30°C) [Homo sapiens]
Source tissue: bone marrow (highest levels of expression in bone marrow, brain, spleen and kidney) [Mus musculus]; brain (highest levels of expression in bone marrow, brain, spleen and kidney) [Mus musculus]; heart [Mus musculus]; kidney (highest levels of expression in bone marrow, brain, spleen and kidney) [Mus musculus]; liver (expressed at low levels) [Mus musculus]; no expression is observed in the intestinal mucosa [Mus musculus]; skeletal muscle (expressed at low levels) [Mus musculus]; spleen (highest levels of expression in bone marrow, brain, spleen and kidney) [Mus musculus]
Cloning: human FN3K-RP is transfected in human embryonic kidney cells and expressed [Homo sapiens]
Purification: recombinant enzyme, partially purified by chromatography on Blue Sepharose [Homo sapiens]

Mohas, M.; Kisfali, P.; Baricza, E.; Merei, A.; Maasz, A.; Cseh, J.; Mikolas, E.; Szijarto, I.A.; Melegh, B.; Wittmann, I. A polymorphism within the fructosamine-3-kinase gene is associated with HbA1c levels and the onset of type 2 diabetes mellitus (2009), Exp. Clin. Endocrinol. Diabetes, 118, 209-212.
Organisms: Homo sapiens
Variants: the G900C (rs1056534) single nucleotide polymorphism of the FN3K gene is associated with the enzyme activity, with the level of HbA and the onset of the disease, but not with either of the diabetic microvascular complications

Notarnicola, M.; Caruso, M.G.; Tutino, V.; Guerra, V.; Frisullo, S.; Altomare, D.F.; Misciagna, G. Reduced fructosamine-3-kinase activity and its mRNA in human distal colorectal carcinoma (2010), Genes Nutr., 5, 257-262.
Organisms: Homo sapiens
Source tissue: colon (fructosamine-3-kinase is a functionally active enzyme in human colon tissue, without significant differences between normal mucosa and cancer. The mean level of fructosamine-3-kinase mRNA is significantly lower in cancer than in the corresponding normal colorectal mucosa. The colorectal tumors located on the left side show lower levels of both enzymatic activity and mRNA fructosamine-3-kinase than tumors located in the right side of colon)

Delpierrre, G.; Vertommen. D.; Communi, D.; Rider, M.H.; van Schaftingen, E. Identification of fructosamine residues deglycated by fructosamine-3-kinase in human hemoglobin (2004), J. Biol. Chem., 279, 27613-27620.
Organisms: Homo sapiens
Natural substrates and products: ATP + [protein]-N6-D-fructosyl-L-lysine -> ADP + [protein]-N6-(O3-phosphono-D-fructosyl)-L-lysine (fructosamine-3-kinase phosphorylates fructosamine residues, leading to their destabilization and their shedding from protein)
Substrates and products: ATP + [hemoglobin]-N6-D-fructosyl-L-lysine -> ADP + [hemoglobin]-N6-(O3-phosphono-D-fructosyl)-L-lysine (mass-spectrometric identification of the fructosamine residues that are removed from hemoglobin in intact erythrocytes as a result of the action of fructosamine-3-kinase: Lys16, Lys61 and Lys139 in the alpha-chain of hemoglobin, Val1, Lys17, Lys59, Lys66, Lys132, and Lys144 in the beta-chain of hemoglobin. Some (e.g. Lys139 in the alph-chain of hemoglobin) are readily phosphorylated to a maximal extent by fructosamine-3-kinase in vitro whereas others (e.g. Val1 in the beta-chain of hemoglobin) are slowly and only very partially phosphorylated)
Source tissue: erythrocyte

Delplanque, J.; Delpierre, G.; Opperdoes, F.R.; van Schaftingen, E. Tissue distribution and evolution of fructosamine 3-kinase and fructosamine 3-kinase-related protein (2004), J. Biol. Chem., 279, 46606-46613.
Organisms: Gallus gallus, Mus musculus, Rattus norvegicus, Sus scrofa
Natural substrates and products: ATP + [protein]-N6-D-fructosyl-L-lysine -> ADP + [protein]-N6-(O3-phosphono-D-fructosyl)-L-lysine (specific role of fructosamine 3-kinase to repair protein damage caused by glucose) [Gallus gallus, Mus musculus, Rattus norvegicus]
Substrates and products: ATP + 1-deoxy-1-morpholin-4-yl-D-fructose -> ADP + 1-deoxy-1-morpholin-4-yl-3-O-phosphono-D-fructose [Gallus gallus, Mus musculus, Rattus norvegicus]
Expression: rats are starved for 2 days or rendered diabetic with streptozotocin and analyzed 5 days later. No detectable change in the activity of fructosamine 3-kinase is observed in liver, heart, kidney, and brain [Rattus norvegicus]
Source tissue: brain [Gallus gallus, Mus musculus, Rattus norvegicus]; erythrocyte [Gallus gallus, Mus musculus, Rattus norvegicus]; erythrocyte (low activity) [Gallus gallus, Sus scrofa]; heart [Gallus gallus, Mus musculus, Rattus norvegicus]; kidney [Gallus gallus, Mus musculus, Rattus norvegicus]; skeletal muscle [Gallus gallus, Mus musculus, Rattus norvegicus]
pH optimum: 7.8 (asay at) [Gallus gallus, Mus musculus, Rattus norvegicus]
Temperature optimum: 30 °C (assay at) [Gallus gallus, Mus musculus]
Purification: partial [Gallus gallus, Mus musculus, Rattus norvegicus]

Caruso, M.G.; Notarnicola, M.; Altomare, D.F.; Misciagna, G. Gene expression of fructosamine 3 kinase in patients with colorectal cancer (2008), Oncology, 73, 72-75.
Organisms: Homo sapiens
Expression: down-regulated (the down-regulation of FN3K gene expression in cancer tissue compared with normal mucosa is a characteristic only of the left-sided tumours of the colon)

Hellwig, A.; Scherber, A.; Koehler, C.; Hanefeld, M.; Henle, T. A new HPLC-based assay for the measurement of fructosamine-3-kinase (FN3K) and FN3K-related protein activity in human erythrocytes (2014), Clin. Chem. Lab. Med., 52, 93-101.
Organisms: Homo sapiens
Natural substrates and products: ATP + [protein]-N6-D-fructosyl-L-lysine -> ADP + [protein]-N6-(3-O-phospho-D-fructosyl)-L-lysine
Substrates and products: ATP + N-alpha-hippuryl-N-epsilon-psicosyllysine -> ADP + ?; development of a PLC-based assay with substrate N-alpha-hippuryl-N-epsilon-psicosyllysine for the measurement of fructosamine-3-kinase (FN3K) and FN3K-related protein activity in human erythrocytes, method evaluation, overview
Cofactors: ATP
Metals and ions: Mg2+ (required)
Function: no correlations of enzyme activity with age, sex, body weight, blood cholesterol, or plasma glucose in an oral glucose tolerance test are observed. Subjects whose parents or siblings had a stroke show lower FN3K activity; physiological function (impact on glycation, and possibly on diabetic complications, is attributed to fructosamine-3-kinase (FN3K) and its related protein (FN3K-RP) because they degrade Amadori compounds in vivo. Individual differences in FN3K-RP activity might contribute to an individual risk for diabetic complications)
Source tissue: erythrocyte

Avemaria, F.; Carrera, P.; Lapolla, A.; Sartore, G.; Chilelli, N.C.; Paleari, R.; Ambrosi, A.; Ferrari, M.; Mosca, A. Possible role of fructosamine 3-kinase genotyping for the management of diabetic patients (2015), Clin. Chem. Lab. Med., 53, 1315-1320.
Organisms: Homo sapiens
Natural substrates and products: ATP + [protein]-N6-D-fructosyl-L-lysine -> ADP + [protein]-N6-(3-O-phospho-D-fructosyl)-L-lysine
Substrates and products: the fructosamines bound to Lys139alpha, located near the C-terminus of the alpha subunits, and Lys16alpha, located on a loop of the alpha subunits, are good substrates. The N-terminal glycated valine is a poor substrate, consistent with free fructosevaline being a much poorer substrate than free fructoselysine
Cofactors: ATP
Metals and ions: Mg2+ (required)
Inhibitors (-): deoxymorpholinofructose (a competitive inhibitor)
Function: evolution (the FN3K gene may have arisen by an event of duplication of an ancestral gene, FN3K-related protein (FN3K-RP). The gene encoding FN3K-RP is located next to the one encoding FN3K, and share a 65% sequence homology with FN3K and an identical genome organization. Both FN3K and FN3K-RP phosphorylate psicosamines and ribulosamines, but only the former act on fructosamines); metabolism (starvation and diabetes do not change the level of expression of FN3K in different tissues, and no regulation of FN3K expression is observed in human fibroblasts treated with condition mimicking the diabetic state); physiological function (fructosamine 3-kinase (FN3K) is involved in protein deglycation FN3K phosphorylates fructosamines on the third carbon of their sugar moiety, making them unstable and causing them to detach from proteins, suggesting a protective role of this enzyme. FN3K is able to break down the second intermediate of the non-enzymatic glycation cascade by phosphorylating fructoselysine to a fructoselysine-3-phosphate. The variability in FN3K activity is associated with some polymorphisms in the FN3K gene, FN3K involvement in diabetes, overview. FN3K might act in concert with other molecular mechanisms and may impact on gene expression and activity of other enzymes involved in deglycation process)
Source tissue: brain; erythrocyte; lens; FN3K is more active in tissues containing proteins with long (half-)lives, such as erythrocytes, lens and brain
Variants: analysis of the FN3K gene on a Caucasian cohort of diabetic patients, molecular characterization of the FN3K gene by analyzing its promoter and of polymorphisms, c-385A/G (rs3859206) and the c-232A/T (rs2256339), associated with FN3K enzymatic activity in erythrocytes, as well as two variants c-421C/T and c-429delATCGGAG
Cloning: gene FN3K, located on chromosome 17q25.3, genotyping

Enzyme: EC 2.7.1.171: protein-fructosamine 3-kinase.
Class: Transferases > Transferring phosphorus-containing groups > Phosphotransferases with an alcohol group as acceptor
Synonyms: FL3P, FN3K, fructosamine 3-kinase, fructosamine-3-kinase, fructose-3-kinase, ketosamine 3-kinase 1
Pascal 2009, Protein: Fn3k (Q9ER35)
Pascal 2009, Names used: FN3K; fructosamine-3-kinase
van Schaftingen 2012, Names used: FN3K [Homo sapiens]; fructose-3-kinase [Mus musculus, Homo sapiens]
Krause 2006, Names used: FN3K; fructosamine-3-kinase
Conner 2004, Names used: fructosamine-3-kinase
Delpierre 2002, Protein: FN3K (Q9H479)
Delpierre 2002, Names used: FN3K; fructosamine 3-kinase
Veiga da-Cunha 2006, Protein: Fn3k (Q9ER35)
Veiga da-Cunha 2006, Names used: FN3K
Brown 2003, Protein: SpragueDawley or Fisher 344. Rats carrying the Tsc2 gene (Eker rats) in a Fisher 344 background
Brown 2003, Names used: FL3P
Delpierre 2005, Protein: FN3K (Q9H479)
Delpierre 2005, Names used: FN3K
Delpierre 2000, Protein: FN3K (Q9H479) [Homo sapiens]; Fn3k (Q9ER35) [Mus musculus]
Delpierre 2000, Names used: FN3K [Mus musculus, Homo sapiens]
Szwergold 2001, Names used: FN3K
Collard 2004, Protein: FN3KRP (Q9HA64) [Homo sapiens]; Fn3krp (Q8K274) [Mus musculus]
Collard 2004, Names used: FN3K [Homo sapiens, Mus musculus]; ketosamine 3-kinase 1 [Homo sapiens, Mus musculus]
Mohas 2009, Protein: FN3K (Q9H479)
Notarnicola 2010, Names used: FN3K
Delpierrre 2004, Names used: FN3K; fructosamine-3-kinase
Delplanque 2004, Names used: FN3K [Gallus gallus, Mus musculus, Rattus norvegicus, Sus scrofa]; fructosamine 3-kinase [Gallus gallus, Mus musculus, Rattus norvegicus, Sus scrofa]
Caruso 2008, Protein: the mean level of FN3K gene expression is significantly lower in cancer than in the corresponding normal colorectal mucosa. No difference between cancer versus normal mucosa is detected in mRNA FN3K levels stratifying for age, sex, tumour stage and histological grading
Caruso 2008, Names used: FN3K
Hellwig 2014, Protein: FN3K (Q9H479) (gene FN3K)
Hellwig 2014, Names used: FN3K; fructosamine-3-kinase
Avemaria 2015, Protein: FN3K (Q9H479) (gene FN3K)
Avemaria 2015, Names used: FN3K; fructosamine 3-kinase